SKI: innate immunity interactions
Curated in InnateDB. Organism: Homo sapiens.

SMAD3 physically associates with SKI (physical association). anti tag coimmunoprecipitation, epithelial cell, lung, PMID 10549282
SMAD3 physically associates with SKI (physical association). anti tag coimmunoprecipitation, skeletal muscle myoblast, myoblast cell line, PMID 10549282